EC 3.2.2.3, uridine nucleosidase (SABIO-RK enzyme)
Other names: uridine ribohydrolase; uridine hydrolase
Class: Hydrolases > Glycosidases > Hydrolysing N-glycosyl compounds

Reactions measured:
- H2O + Uridine <-> Uracil + D-Ribose
- H2O + 5-Methyl-uridine <-> Thymine + D-Ribose